The interplay between pituitary hormones and main signaling pathways of the IGF system in thyroid, adrenal and ovary cancers
The Insulin and IGF-I Pathway in Endocrine Glands Carcinogenesis. Roberta Malaguarnera, et al. J Oncol. 2012;2012:635614. PMC3423951, Figure 1

Schematic representation of the interplay between pituitary hormones and main signaling pathways of the IGF system in thyroid, adrenal and ovary cancers. Dot lines: proposed signaling pathways.

Automatic matches of the figure's words to Homo sapiens gene names (unchecked): FSHR, TSHR, IRS1, GRB2, MTOR
